# The CorA Metal Ion Transporter (MIT) Family (TC 1.A.35)

Transporter Classification Database family. Class 1: Channels/Pores; subclass 1.A: α-Type Channels.

The MIT family, also called the CorA family, is a large and diverse family with sequenced members in Gram-positive and Gram-negative bacteria, blue-green bacteria, archaea, plants, animals, yeast, slime molds, Guillardia theta, and Plasmodium. Functionally characterized proteins include the Mg2+-Co2+-Ni2+ CorA permeases of Salmonella typhimurium and E. coli, a Zn2+-Cd2+ effluxing system in S. typhimurium, a divalent cation transporting CorA homologue in Methanococcus janaschii, aluminum-resistance Mg2+ transport permeases (AlR1p and AlR2p) of Saccharomyces cerevisiae and a putative manganese-resistance magnesium transport permease (MnR2p) of S. cerevisiae. Most members of the MIT family are between 300 and 400 amino acyl residues in length and possess two (or three) putative transmembrane α-helical spanners (TMSs). It seems likely that some homologues have two and others have three TMSs. The greatest degree of conservation between homologues is found in TMSs 1 and 2 of the Thermotoga maritima protein. The yeast metal resistance proteins, which are 850-900 amino acyl residues in length, also exhibit two or three putative TMSs. Overexpression of the yeast proteins, AlR1p and MnR2p, overcomes toxicity to aluminum and manganese, respectively.

The crystal structure of the CorA homologue from Thermotoga maritima has been solved at 3.9 Å resolution for the full-length protein and at 1.85 Å resolution for the cytoplasmic domain (Lunin et al., 2006). It is a funnel-shaped homopentamer with 2 TMSs per monomer. The channel is formed by an inner group of five helices and putatively gated by bulky hydrophobic residues. The large cytoplasmic domain forms a funnel whose wide mouth points into the cell and whose walls are formed by five long helices that are extensions of the transmembrane helices. The cytoplasmic neck of the pore is surrounded, on the outside of the funnel, by a ring of highly conserved positively charged residues. Two negatively charged helices in the cytoplasmic domain extend back towards the membrane on the outside of the funnel and abut the ring of positive charge. An apparent Mg2+ ion was bound between monomers at a conserved site in the cytoplasmic domain suggesting a mechanism to link gating of the pore to the intracellular concentration of Mg2+. These results contrast with those of Wang et al. (2006) who identified a soluble oligomeric N-terminal domain of the E. coli CorA that appeared to be tetrameric and to bind its substrates with the same affinity of native CorA (Wang et al., 2006).

The intracellular funnel domain of CorA constitutes an allosteric regulatory module that can be engineered to promote an activated or closed state (Payandeh et al., 2008). A periplasmic gate is centered about a proline-induced kink of the pore-lining helix. 'Helix-straightening' mutations result in gain-of-function. The narrowest constriction along the pore is a hydrophobic gate, likely forming an energetic barrier to ion flux. Highly conserved acidic residues found in the short periplasmic loop are not essential for CorA function or Mg2+ selectivity but may be required for proper protein folding and stability.

The CorA permeases of S. typhimurium and E. coli mediate both influx and efflux of Mg2+. They transport Mg2+, Co2+ and Ni2+ but not Fe2+ (Papp and Maguire, 2004). Mg2+ is transported with an apparent KM of 20-30 μM. The archaeal CorA protein is functionally similar to the CorA homologues of enteric bacteria. The yeast proteins appear to exhibit broad specificity transporting a wide range of di- and trivalent metal cations. In this respect, and also with respect to topology, MIT family members resemble channel proteins. The ZntB protein is a very distant homologue showing greatest similarity to the M. janaschii protein but catalyzing efflux of Zn2+ and Ca2+ (Worlock and Smith, 2002).

The CorA proteins of E. coli and S. typhimurium are each 316 amino acyl residues in length. Hydropathy analysis had predicted two transmembrane α-helical spanners (TMSs) in the C-terminal regions of these proteins. Site-specific mutagenesis studies of three conserved residues in TMS 3 suggest that they contribute to the Mg2+ transport pathway.

The transport mode and energy coupling mechanism(s) are poorly understood. A homopentameric structure for several CorA homologues has been established (Lunin et al., 2006), a channel-type mechanism rather than a carrier-type mechanism is operative, based on its high capacity and its 'gating' properties. CorA of S. typhimurium is a high capacity transporter that is constitutively synthesized. Some MIT family members may serve as the major Mg2+ influx systems in several prokaryotes, but others may catalyze divalent cation efflux.

Mrs2 of Saccharomyces cerevisiae is essential for the splicing of group II introns from RNA in mitochondria, and independently, for the maintenance of a functional respiratory system. Mrs2 is an integral protein of the inner mitochondrial membrane. It exhibits two adjacent putative TMSs in its C-terminal half. The large N-terminal domain and a shorter C-terminal domain are probably localized to the mitochondrial matrix. Mrs2 is distantly related to the E. coli CorA protein and other members of the MIT family. Null mutations in the mrs2 gene give mitochondria with low internal Mg2+ concentrations, and overexpression of the E. coli corA gene in yeast partially suppresses the mrs2 phenotype; CorA also partially restores intramitochondrial Mg2+ concentrations. More recently, it has been shown directly that Mrs2 is the electrophoretic mitochondrial Mg2+ uptake system, involved in Mg2+ homeostasis. It catalyzes Mg2+ uptake in the presence of a membrane potential and Mg2+ efflux in its absence (Kolisek et al., 2003). Thus, it functions like a Mg2+ channel as expected for a MIT family member. Mrs2 is demonstrably homologous to another S. cerevisiae ORF (YPL060w), as well as ORFs from other yeast, fungi, protozoans, plants and animals.

The transport reaction probably catalyzed by Mrs2 is:

Mg2+ (cytoplasm) Mg2+ (mitochondrial matrix)

The transport reaction generally catalyzed by MIT family members is:

M2+(in) (or possible M3+(in)) M2+(out) (or possibly M3+(out)) M2+ = a divalent heavy metal ion